Organism: Homo sapiens

Regulation collected from pathway and interaction resources:
- hsa-miR-21 targets the mRNA of [this gene product] [miRTarBase; PMID 22158624]
- Binding partners, no direction known: ELMO1 [HINT, Lit-BM-17; PMID 21930703, 33961781, 26186194]; GRB2 [HINT, IntAct, Lit-BM-17; PMID 21706016, 33961781, 21988832]; YWHAB [DOMINO, SPIKE; PMID 15324660]

Intercellular roles and location: intracellular, plasma membrane
NetPath pathways: Epidermal growth factor receptor (EGFR)

Target: DOCK4
Identifier: Q8N1I0
Protein name: Dedicator of cytokinesis protein 4